A drug group

## Class
Antidiabetic agent
DG02044  Hypoglycemic agent

This drug group is DPP-4 inhibitor.
KEGG drug group DG01601

## Members
Sitagliptin
D08516  Sitagliptin (USAN/INN)  <US>
D06645  Sitagliptin phosphate (USAN); Sitagliptin phosphate hydrate (JP19)  <JP/US>
D12294  Sitagliptin phosphate (JAN)
D13055  Sitagliptin hydrochloride  <US>
D07080  Vildagliptin (JAN/USAN/INN)  <JP>
Saxagliptin
D08996  Saxagliptin (USAN/INN)
D09753  Saxagliptin hydrate (JAN)  <JP/US>
D10262  Saxagliptin hydrochloride  <US>
D06553  Alogliptin benzoate (JAN/USAN)  <JP/US>
Linagliptin
D09566  Linagliptin (JAN/USAN/INN)  <JP/US>
D12703  Linagliptin hydrate (JAN)
D10502  Gemigliptin (INN)
D11023  Evogliptin (INN)
Teneligliptin
D08616  Teneligliptin (INN)
D09756  Teneligliptin hydrobromide hydrate (JAN)  <JP>
D11968  Teneligliptin hydrobromide (JAN)
Trelagliptin
D10178  Trelagliptin (USAN)
D10179  Trelagliptin succinate (JAN/USAN)  <JP>
D09780  Anagliptin (JAN/INN)  <JP>
D10317  Omarigliptin (JAN/USAN/INN)  <JP>
Carmegliptin
D08631  Carmegliptin (USAN/INN)
D09326  Carmegliptin dihydrochloride (USAN)
Dutogliptin
D09333  Dutogliptin (USAN)
D09334  Dutogliptin tartrate (USAN)
D06578  Denagliptin tosylate (USAN)
D09625  Gosogliptin (USAN/INN)

## Comment
ATC code: A10BH
